FMN biosynthesis in Aspergillus fumigatus (strain ATCC MYA-4609 / CBS 101355 / FGSC A1100 / Af293) (Neosartorya fumigata)

Class: Cofactor biosynthesis

Sub-pathway: FMN from riboflavin (ATP route)
Step 1 of 1: Riboflavin kinase, gene fmn1, UniProt Q4WHD2, EC 2.7.1.26
  riboflavin + ATP = FMN + ADP + H(+) [RHEA:14357]
  Cofactors: Zn(2+), Mg(2+)
  Function: Catalyzes the phosphorylation of riboflavin (vitamin B2) to form flavin mononucleotide (FMN) coenzyme.
